PdxR regulon
Eubacterium eligens ATCC 27750, RegPrecise 3

Biological process: Pyridoxine biosynthesis
Effector: Pyridoxal-5-phosphate
Regulator family: GntR/MocR
Regulator locus tag: EUBELI_20396, EUBELI_20570
Regulog: PdxR - Clostridia-3
Regulator type: Transcription factor
Size: 2 genes in 1 operons
Method: comparative genomics reconstruction; positions are relative to the first gene's start codon

Regulated operons:
Operon pdxS-pdxT
  Site: TTCTGGCAT-(15)-AATTGGATA-(8)-TGACCAGTT at -106 (score 12)
  pdxS (EUBELI_20439): Pyridoxine biosynthesis glutamine amidotransferase, synthase subunit (EC 2.4.2.-)
  pdxT (EUBELI_20440): Pyridoxine biosynthesis glutamine amidotransferase, glutaminase subunit (EC 2.4.2.-)
